MNXR190046: Glycerol-3-phosphate: acyl-coa acyltransferase (16:0)

Reaction: hexadecanoyl-CoA (MNXM1106160) + sn-glycerol 3-phosphate (MNXM66) = CoA (MNXM727276) + 1-hexadecanoyl-sn-glycero-3-phosphate (MNXM732965)
Mass and charge balanced.
EC numbers: 2.3.1.15 (glycerol-3-phosphate 1-O-acyltransferase)

The same reaction in each source database:
- BiGG G3PAT160_1 (Glycerol-3-phosphate: acyl-coa acyltransferase (16:0)): 1-hexadecanoyl-sn-glycerol 3-phosphate + Coenzyme A = Glycerol 3-phosphate + Palmitoyl-CoA (n-C16:0CoA)
- BiGG G3PAT160_m (Glycerol-3-phosphate: acyl-CoA acyltransferase (16:0)): Coenzyme A + 1-hexadecanoyl-sn-glycerol 3-phosphate = Glycerol 3-phosphate + Palmitoyl-CoA (n-C16:0CoA)
- MetaCyc RXN-20564: palmitoyl-CoA + sn-glycerol 3-phosphate => 1-palmitoyl-sn-glycerol 3-phosphate + coenzyme A
- Rhea 35723: sn-glycerol 3-phosphate + hexadecanoyl-CoA = 1-hexadecanoyl-sn-glycero-3-phosphate + CoA
- SABIO-RK 7151: sn-Glycerol 3-phosphate + Palmitoyl-CoA = Coenzyme A + 1-Palmitoylglycerol 3-phosphate
- ModelSEED rxn28237 (RXNQT-4382.m; 3-glycerophosphate acyltransferase; ACP:sn-glycerol-3-phosphate acyltransferase; acyl-CoA:sn-glycerol-3-phosphate 1-O-acyltransferase; alpha-glycerophosphate acyltransferase; glycerol 3-phosphate acyltransferase; glycerol phosphate acyltransferase; glycerol phosphate transacylase; glycerol-3-phosphate O-acyltransferase; glycerophosphate acyltransferase; glycerophosphate transacylase; sn-glycerol 3-phosphate acyltransferase; sn-glycerol-3-phosphate acyltransferase): Glycerol-3-phosphate + Palmitoyl-CoA = CoA + 1-Palmitoylglycerol 3-phosphate
- ModelSEED rxn28242 (RXNQT-4382.r; 3-glycerophosphate acyltransferase; ACP:sn-glycerol-3-phosphate acyltransferase; acyl-CoA:sn-glycerol-3-phosphate 1-O-acyltransferase; alpha-glycerophosphate acyltransferase; glycerol 3-phosphate acyltransferase; glycerol phosphate acyltransferase; glycerol phosphate transacylase; glycerol-3-phosphate O-acyltransferase; glycerophosphate acyltransferase; glycerophosphate transacylase; sn-glycerol 3-phosphate acyltransferase; sn-glycerol-3-phosphate acyltransferase): Glycerol-3-phosphate + Palmitoyl-CoA = CoA + 1-Palmitoylglycerol 3-phosphate
- ModelSEED rxn37189 (acyl-CoA:sn-glycerol-3-phosphate 1-O-acyltransferase; 3-glycerophosphate acyltransferase; ACP:sn-glycerol-3-phosphate acyltransferase; RXN-1381.c.metaexp.1-PALMITOYLGLYCEROL-3-PHOSPHATE_PALMITYL-COA; alpha-glycerophosphate acyltransferase; glycerol 3-phosphate acyltransferase; glycerol phosphate acyltransferase; glycerol phosphate transacylase; glycerol-3-phosphate O-acyltransferase; glycerophosphate acyltransferase; glycerophosphate transacylase; sn-glycerol 3-phosphate acyltransferase; sn-glycerol-3-phosphate acyltransferase): Glycerol-3-phosphate + Palmitoyl-CoA = CoA + 1-Palmitoylglycerol 3-phosphate
- ModelSEED rxn37190 (acyl-CoA:sn-glycerol-3-phosphate 1-O-acyltransferase; 3-glycerophosphate acyltransferase; ACP:sn-glycerol-3-phosphate acyltransferase; RXN-1381.p.metaexp.1-PALMITOYLGLYCEROL-3-PHOSPHATE_PALMITYL-COA; alpha-glycerophosphate acyltransferase; glycerol 3-phosphate acyltransferase; glycerol phosphate acyltransferase; glycerol phosphate transacylase; glycerol-3-phosphate O-acyltransferase; glycerophosphate acyltransferase; glycerophosphate transacylase; sn-glycerol 3-phosphate acyltransferase; sn-glycerol-3-phosphate acyltransferase): Glycerol-3-phosphate + Palmitoyl-CoA = CoA + 1-Palmitoylglycerol 3-phosphate
- ModelSEED rxn37761 (RXN-1381.d.araexp.1-PALMITOYLGLYCEROL-3-PHOSPHATE_PALMITYL-COA; 3-glycerophosphate acyltransferase; ACP:sn-glycerol-3-phosphate acyltransferase; acyl-CoA:sn-glycerol-3-phosphate 1-O-acyltransferase; alpha-glycerophosphate acyltransferase; glycerol 3-phosphate acyltransferase; glycerol phosphate acyltransferase; glycerol phosphate transacylase; glycerol-3-phosphate O-acyltransferase; glycerophosphate acyltransferase; glycerophosphate transacylase; sn-glycerol 3-phosphate acyltransferase; sn-glycerol-3-phosphate acyltransferase): Glycerol-3-phosphate + Palmitoyl-CoA = CoA + 1-Palmitoylglycerol 3-phosphate
- ModelSEED rxn37764 (RXNQT-4382.v; 3-glycerophosphate acyltransferase; ACP:sn-glycerol-3-phosphate acyltransferase; acyl-CoA:sn-glycerol-3-phosphate 1-O-acyltransferase; alpha-glycerophosphate acyltransferase; glycerol 3-phosphate acyltransferase; glycerol phosphate acyltransferase; glycerol phosphate transacylase; glycerol-3-phosphate O-acyltransferase; glycerophosphate acyltransferase; glycerophosphate transacylase; sn-glycerol 3-phosphate acyltransferase; sn-glycerol-3-phosphate acyltransferase): Glycerol-3-phosphate + Palmitoyl-CoA = CoA + 1-Palmitoylglycerol 3-phosphate
- VMH r1185: Palmitoyl-CoA (n-C16:0CoA) + Glycerol 3-phosphate => Coenzyme A + 1-Hexadecanoyl-Sn-Glycero-3-Phosphate
